# Unii-2ewn8Z05CN
Type: chemical
Organism: Homo sapiens
Identifier: CID:129138801

Targets:
1. Unii-2ewn8Z05CN (chemical) down-regulates the activity of EIF4A1 by chemical inhibition. PMID 32470302